Nitrogen metabolism in Spinacia oleracea (Spinach)

Class: Energy metabolism

Member: Ferredoxin-dependent glutamate synthase, chloroplastic, gene FdGOGAT, UniProt Q43155, EC 1.4.7.1
  L-glutamine + 2 reduced [2Fe-2S]-[ferredoxin] + 2-oxoglutarate + 2 H(+) => 2 oxidized [2Fe-2S]-[ferredoxin] + 2 L-glutamate [RHEA:12128] PMID:9507092
  Cofactors: [3Fe-4S] cluster, FMN
  Regulation: Inhibited by N-bromosuccinimide, which is specific for modification of tryptophan residues probably involved in the electron transfer from ferredoxin.
  Location: Plastid, chloroplast stroma
  Function: Catalyzes the reductive conversion of 2-oxoglutarate plus glutamine to two molecules of glutamate, using reduced ferredoxin as the electron donor (PubMed:9507092). Contains one FMN but no FAD (PubMed:8651698). The FMN-binding domain is also involved in the delivery of sulfite to the reaction center of SQD1 (PubMed:15752726).
  Evidence for the pathway: curator inference
